EC 4.2.3.163: (+)-corvol ether B synthase (BRENDA)

Protein:
- Kitasatospora setae, Kitasatospora setae DSM 43861 [Rabe 2016b]
- KSE_12950 (E4N7E5); Kitasatospora setae, Kitasatospora setae DSM 43861 [Rabe 2015, Rabe 2016a]

Natural substrates and products:
- (2E,6E)-farnesyl diphosphate + H2O -> (+)-corvol ether B + diphosphate; Kitasatospora setae, Kitasatospora setae DSM 43861 [Rabe 2015, Rabe 2016b]

Substrates and products:
- incubation of the purified enzyme with geranyl diposphate yields small amounts of several acyclic and cyclic monoterpenes, with linalool as the main product; Kitasatospora setae, Kitasatospora setae DSM 43861 [Rabe 2015, Rabe 2016a]
- (2E,6E)-farnesyl diphosphate + H2O -> (+)-corvol ether B + diphosphate ((+)-corvol ether B i.e. (3R,5aR,6S,8aR)-3,6-dimethyl-1-(propan-2-yl)hexahydro-1H,3H-3,8a-methanocyclopenta[c]oxepine. No activity with geranylgeranyl diphosphate. The enzyme forms (+)-corvol ether B and (+)-corvol ether A in the ratio of 3:1); Kitasatospora setae, Kitasatospora setae DSM 43861 [Rabe 2015]
- (2E,6E)-farnesyl diphosphate + H2O -> (+)-corvol ether B + diphosphate (no activity with geranylgeranyl diphosphate. The enzyme forms (+)-corvol ether B and (+)-corvol ether A in the ratio of 3:1. Quantum chemical calculations reveal that a sequence of two 1,2-hydride migrations in the cyclisation cascade from (2E,6E)-farnesyl diphosphate to the corvol ethers A and B are energetically more favourable than an alternative pathway through one 1,3-hydride shift. Because these calculations do not give any insights into what extent the relevant intermediate cations in the two hypothetical cyclisation reactions might be stabilised by the terpene cyclase, isotopic labelling experiments are performed. These pointed to the same enzyme mechanism, thus giving evidence for a cyclisation mechanism through two 1,2-hydride shifts; product: (+)-corvol ether B i.e. (1S*,3R*,5aR*,6S*,8aR*)-3,6-dimethyl-1-(propan-2-yl)hexahydro-1H,3H-3,8a-methanocyclopenta[c]oxepine); Kitasatospora setae, Kitasatospora setae DSM 43861 [Rabe 2016a]

Cloning:
- cloned into pYE-Express, a pET28-derived plasmid that can be used for efficient cloning by homologous recombination in yeast and for heterologous expression of His-tagged recombinant enzymes in Escherichia coli; Kitasatospora setae [Rabe 2015]

Application:
- analysis (PMAs and EIMS fragmentation mechanisms for the fragment ions of reaction product); Kitasatospora setae [Rabe 2016b]

Names used:
- KSE_12950; Kitasatospora setae [Rabe 2015]

References:
[Rabe 2015] Rabe, P.; Pahirulzaman, K.A.; Dickschat, J.S. Structures and biosynthesis of corvol ethers-sesquiterpenes from the actinomycete Kitasatospora setae (2015), Angew. Chem. Int. Ed. Engl., 54, 6041-6045.
[Rabe 2016a] Rabe, P.; Janusko, A.; Goldfuss, B.; Dickschat, J.S. Experimental and theoretical studies on corvol ether biosynthesis (2016), Chembiochem, 17, 146-149.
[Rabe 2016b] Rabe, P.; Dickschat, J.S. The EIMS fragmentation mechanisms of the sesquiterpenes corvol ethers A and B, epi-cubebol and isodauc-8-en-11-ol (2016), Beilstein J. Org. Chem., 12, 1380-1394 .